A compound

Properties
Formula: C9H6O5
Exact mass: 194.0215
Mol weight: 194.14

Reactions
Esculetin + NADPH + Oxygen + H+ <=> this compound + NADP+ + H2O (R12879, EC 1.14.14.-)

Pathways
Biosynthesis of various plant secondary metabolites (map00999)

This compound is 6,7,8-Trihydroxycoumarin.
KEGG compound C22452

Cross-references
PubChem: 497619811
